Organism: Homo sapiens

Ligands in cell-cell communication lists:
- AIMP1 (Aminoacyl tRNA synthase complex-interacting multifunctional protein 1): listed by NicheNet v1; predicted
- CLCF1 (Cardiotrophin-like cytokine factor 1): listed by Qiao 2014
- COPA (Coatomer subunit alpha): listed by Qiao 2014

Receptor: RRBP1
Protein name: Ribosome-binding protein 1